Type: synthetic organic, approved drug

Targets:
1. Monoamine oxidase B [MAOB] (inhibitor, inhibition, selective; pKi 6.3; human; PMID 15027868)
2. Monoamine oxidase B [MAOB] (inhibitor, inhibition, selective; pIC50 8.1; human; PMID 24139167)

Ligand: safinamide